7,8-dihydroneopterin triphosphate biosynthesis in Maricaulis maris (strain MCS10) (Caulobacter maris)

Class: Cofactor biosynthesis

Sub-pathway: 7,8-dihydroneopterin triphosphate from GTP
Step 1 of 1: GTP cyclohydrolase 1, gene folE (Mmar10_2399), UniProt Q0AM02, EC 3.5.4.16
  GTP + H2O = 7,8-dihydroneopterin 3'-triphosphate + formate + H(+) [RHEA:17473]
  Evidence for the pathway: by sequence model
